# PTPRS
Organism: Homo sapiens
Identifier: Q13332
Protein name: Receptor-type tyrosine-protein phosphatase S

Regulation collected from pathway and interaction resources:
LRFN5 (Leucine-rich repeat and fibronectin type-III domain-containing protein 5) activates PTPRS [CellChatDB, CellPhoneDB, ICELLNET, SIGNOR, Wojtowicz2020; PMID 23916315, 29674953, 32822567, 27225731]
SLITRK1 (SLIT and NTRK-like protein 1) acts on PTPRS [CellChatDB, CellPhoneDB, Cellinker, KEGG, connectomeDB2020; PMID 30648269, 30822649, 32589946, 23345436]
LRFN4 (Leucine-rich repeat and fibronectin type-III domain-containing protein 4) acts on PTPRS [CellChatDB, CellPhoneDB, ICELLNET, Wojtowicz2020; PMID 23916315, 29674953, 32822567]
LRRC4B (Leucine-rich repeat-containing protein 4B) acts on PTPRS [CellChatDB, CellPhoneDB, connectomeDB2020; PMID 23916315, 29674953, 23345436]
SLITRK2 (SLIT and NTRK-like protein 2) acts on PTPRS [CellChatDB, CellPhoneDB, connectomeDB2020; PMID 30648269, 30822649, 23345436]
SLITRK6 (SLIT and NTRK-like protein 6) acts on PTPRS [CellChatDB, CellPhoneDB, connectomeDB2020; PMID 30648269, 30822649, 29934346]
IL1RAPL1 (Interleukin-1 receptor accessory protein-like 1) acts on PTPRS [ICELLNET, Wojtowicz2020, connectomeDB2020; PMID 32822567, 23345436]
PTN (Pleiotrophin) acts on PTPRS [CellTalkDB, Cellinker, EMBRACE, Fantom5, HPRD, Ramilowski2015, SPIKE, connectomeDB2020, iTALK; PMID 16169070, 16713569]
SLITRK4 (SLIT and NTRK-like protein 4) acts on PTPRS [CellChatDB, CellPhoneDB; PMID 30648269, 30822649]
SLITRK5 (SLIT and NTRK-like protein 5) acts on PTPRS [CellChatDB, CellPhoneDB; PMID 30648269, 30822649]
COL18A1 (Collagen alpha-1(XVIII) chain) acts on PTPRS [connectomeDB2020; PMID 11865065]
EGFR (Epidermal growth factor receptor) acts on PTPRS [HPRD, PhosphoPoint; PMID 10435588]
FGFR4 (Fibroblast growth factor receptor 4) acts on PTPRS [Cellinker, Wojtowicz2020; PMID 32822567]
HSPG2 (Basement membrane-specific heparan sulfate proteoglycan core protein) activates PTPRS [CellTalkDB, Fantom5, HPMR, Ramilowski2015, SIGNOR, Wang, connectomeDB2020, iTALK; PMID 11865065]
IL1RAP (Interleukin-1 receptor accessory protein) acts on PTPRS [ICELLNET, Wojtowicz2020; PMID 32822567]
IL1RAPL2 (X-linked interleukin-1 receptor accessory protein-like 2) acts on PTPRS [ICELLNET, Wojtowicz2020; PMID 32822567]
LRFN1 (Leucine-rich repeat and fibronectin type III domain-containing protein 1) acts on PTPRS [ICELLNET, Wojtowicz2020; PMID 32822567]
LRFN2 (Leucine-rich repeat and fibronectin type-III domain-containing protein 2) acts on PTPRS [ICELLNET; PMID 32822567]
LRFN3 (Leucine-rich repeat and fibronectin type-III domain-containing protein 3) acts on PTPRS [ICELLNET; PMID 32822567]
NCAM1 (Neural cell adhesion molecule 1) acts on PTPRS [Cellinker; PMID 32589946]
NTRK3 (NT-3 growth factor receptor) acts on PTPRS [CellPhoneDB, Wojtowicz2020, connectomeDB2020; PMID 23345436]
OMG (Oligodendrocyte-myelin glycoprotein) acts on PTPRS [ICELLNET; PMID 36178190]
SLITRK3 (SLIT and NTRK-like protein 3) acts on PTPRS [connectomeDB2020; PMID 23345436]
TNF (Tumor necrosis factor) acts on PTPRS [CellTalkDB; PMID 32103204]
Signalling regulators without a cited paper, each acts on PTPRS: AGRN, LRRTM4 [CellPhoneDB]
MYC (Myc proto-oncogene protein) regulates transcription of PTPRS [HTRIdb; PMID 18414489]
Binding partners, no direction known: CEP126 [HPRD, SPIKE; PMID 16169070, 17145710]; CHD3 [HPRD, SPIKE; PMID 16169070]; EEF1G [HPRD, SPIKE; PMID 16169070]; FEZ1 [HPRD, SPIKE; PMID 16169070]; KAT5 [HPRD, SPIKE; PMID 16169070]; MOB4 [HPRD, SPIKE; PMID 16169070]; PFN2 [HPRD, SPIKE; PMID 16169070]; PPFIA1 [HINT, HPRD, Lit-BM-17, SPIKE; PMID 8524829, 9624153, 16713569]; PTPRD [HPRD, Lit-BM-17; PMID 9566880]; PTPRN [HPRD, Lit-BM-17, SPIKE; PMID 16273344, 17145710]; RAB35 [HPRD, SPIKE; PMID 16169070]; SETDB1 [HPRD, SPIKE; PMID 16169070]; UBR1 [HPRD, SPIKE; PMID 16169070]; UNC119 [HPRD, SPIKE; PMID 16169070]; UTP14A [HPRD, SPIKE; PMID 16169070]

Intercellular roles and location: adhesion, cell adhesion, cell surface, cell surface ligand, extracellular, intracellular, ligand, matrix adhesion, plasma membrane, plasma membrane transmembrane, receptor, secreted, transmembrane, transmembrane predicted